# alpha-amino-acid-ester aminoacylhydrolase
KEGG reaction R04191

## Equation
alpha-Amino acid ester + H2O <=> alpha-Amino acid + Alcohol

## Compounds
* H2O (C00001, H2O)
* Alcohol (C00069, HOR)
* alpha-Amino acid ester (C03317, C2H3NO2R2)
* alpha-Amino acid (C05167, C2H4NO2R)

## Substrate-product pairs
* Alcohol / alpha-Amino acid ester (RC00339)
* alpha-Amino acid ester / alpha-Amino acid (RC00342)

## Enzymes
* alpha-amino-acid esterase (EC 3.1.1.43)

## Cross-references
* RHEA: 17244
